Caption: In cervical cancer, loss of HOXB4 upregulated β-catenin and its downstream gene c-Myc, which contributed to the enhancement of the cell cycle and promoted tumor progression. In HOXB4-overexpressing cervical cancer cells, HOXB4 was accessed to the nucleus and transcriptionally repressed β-catenin expression, leading to impaired nuclear accumulation of β-catenin, which subsequently contributed to the inhibition of tumor progression.
Paper: HOXB4 inhibits the proliferation and tumorigenesis of cervical cancer cells by downregulating the activity of Wnt/β-catenin signaling pathway. Dan Lei, et al. Cell Death Dis. 2021 Jan;12(1):105. PMC7820415, F7
Pathway figure: HOXB4 inhibits the proliferation and tumorigenesis of cervical cancer cells by downregulating the activity of Wnt/Beta-catenin signaling pathway
